Relations of Homo sapiens RBMS2P1 in Comparative Toxicogenomics Database, through Pathway Commons

RBMS2P1 is affected by methylparaben [PMID 31745603].